Pathway: D-alanine biosynthesis
Organism: Salinispora tropica (strain ATCC BAA-916 / DSM 44818 / JCM 13857 / NBRC 105044 / CNB-440)

Class: Amino-acid biosynthesis

Sub-pathway: D-alanine from L-alanine
Step 1 of 1: Alanine racemase, gene alr (Strop_3857), UniProt A4XBI0, EC 5.1.1.1
  L-alanine = D-alanine [RHEA:20249]
  Cofactors: pyridoxal 5'-phosphate
  Function: Catalyzes the interconversion of L-alanine and D-alanine. May also act on other amino acids.
  Evidence for the pathway: by sequence model
